An enzyme

[Reaction]
- S-adenosyl-L-methionine + isoorientin = S-adenosyl-L-homocysteine + isoscoparin

[Reactions in KEGG]
- S-Adenosyl-L-methionine + Isoorientin <=> S-Adenosyl-L-homocysteine + Isoscoparine (R03731)

[Substrates]
- S-adenosyl-L-methionine; isoorientin

[Products]
- S-adenosyl-L-homocysteine; isoscoparin

Name of this enzyme: isoorientin 3'-O-methyltransferase
EC 2.1.1.78
Class: Transferases > Transferring one-carbon groups > Methyltransferases
Systematic name: S-adenosyl-L-methionine:isoorientin 3'-O-methyltransferase
Also called: isoorientin 3'-methyltransferase

[Comment]
- Also acts on isoorientin 2''-O-rhamnoside. Involved in the biosynthesis of flavones.

[History]
- EC 2.1.1.78 created 1986

[References]
- van Brederode J et al. Biochemical and ontogenetic evidence that the ferulic acid and isoscoparin formation in silene are catalyzed by different enzymes. Z Pflanzenphysiol 106:43-53 (1982)
